# 1,3-Dichloro-2-propanol
KEGG compound C14399

Properties:
- Formula: C3H6Cl2O
- Exact mass: 127.9796
- Mol weight: 128.98

Cross-references:
- CAS: 96-23-1
- PubChem: 17395399
- NIKKAJI: J3.964K
